Relations of Homo sapiens SPATA3 in Comparative Toxicogenomics Database, through Pathway Commons

SPATA3 is affected by Resveratrol [PMID 23557933]; benzo[a]pyrene [PMID 27901495]; clothianidin [PMID 31626844]; valproic acid [PMID 29154799].